Pathway figure: Involvement of endoplasmic reticulum stress in rifampicin-induced liver injury
Paper: Involvement of endoplasmic reticulum stress in rifampicin-induced liver injury. Wanqing Hou, et al. Front Pharmacol. 2022;13:1022809. PMC9630567, F1
Candidate Homo sapiens genes, from OCR of the figure and alias matching: ATF4, KEAP1, XBP1
Candidate Mus musculus genes, from OCR of the figure and alias matching: Atf4, Keap1, Xbp1

Caption: The mechanistic pathways by which rifampicin induces ER stress. Rifampicin is transported to the liver via blood circulation and enters hepatocytes via OATP1B1. Rifampin can stimulate the expression of CYP enzymes by activating PXR and then promote the IRE1-XBP1 signaling pathway to cause ER stress, resulting in cell apoptosis. On the other hand, after entering hepatocytes rifampicin reduces the expression of BSEP possibly by suppressing the activity of NRF2, leading to the accumulation of bile acids in hepatocytes. Accumulated bile acids interrupt protein folding and cause a large amount of unfolded protein. The unfolded protein competes to bind GRP78 also known as BiP in the GRP78/PERK complex, allowing PERK activation. PERK homodimerization occurs after being phosphorylated. The PERK dimer activates the ATF4-CHOP signaling pathway and promotes cell survival by switching on the NRF2-dependent self-protection mechanism. Abbreviations: ER, endoplasmic reticulum; OATP1B1, organic anion transporting polypeptides1B1; CYP, cytochrome p450; PXR, pregnane X receptor; IRE1, Inositol-requiring enzyme 1; XBP1, X-box binding protein 1; GRP78, glycoregulatory protein 78; PERK, protein kinase R-like endoplasmic reticulum kinase; ATF4, transcription factor 4; CHOP, CCAAT/enhancer binding protein homolog protein; NRF2, nuclear factor E2-related factor 2.
